A drug

## Properties
- Formula: C16H21N7O7S3
- Exact mass: 519.0665
- Mol weight: 519.58

## Efficacy
- Antibacterial, Cell wall biosynthesis inhibitor

## Targets
- penicillin binding protein

## Pathways of the targets
- Peptidoglycan biosynthesis (ko00550)

## Interactions
- Drug interaction

## Class
- Antibacterial
- DG01710  beta-Lactam antibiotic
- DG01714  Cephalosporin skeleton group
- DG01488  Cephem
- DG01775  Second-generation cephalosporin

This drug is Cefminox (INN).
KEGG drug D07642

## Classification
- Anatomical Therapeutic Chemical (ATC) classification > J ANTIINFECTIVES FOR SYSTEMIC USE > J01 ANTIBACTERIALS FOR SYSTEMIC USE > J01D OTHER BETA-LACTAM ANTIBACTERIALS > J01DC Second-generation cephalosporins > J01DC12 Cefminox
- Drug groups > Antibacterial > DG01710  beta-Lactam antibiotic > DG01714  Cephalosporin skeleton group > DG01488  Cephem > DG00567  Cefminox
- Drug groups > Antibacterial > DG01775  Second-generation cephalosporin > DG00567  Cefminox
- Antimicrobials > Antibacterials > Cell wall biosynthesis inhibitor, beta-lactam > Second-generation cephalosporin

## Comment
- ATC code: J01DC12
- Chemical structure group: DG00567
- Product (DG00567): D01909<JP>

## Cross-references
- CAS: 75481-73-1
- PubChem: 51091946
- LigandBox: D07642
